SynGO synapse annotation of Mdga2
Organism: Mus musculus
Type: Gene Ontology causal activity model
Rationale: Fig.1: "MDGA2 Inhibits the Synaptogenic Activity of NL1 and NL2 by Blocking Their Interaction with Nrx" - "In comparison with an unrelated negative control membrane protein HA-CD4, co-expression of HA-MDGA2 along with CFP-NL1 or CFP-NL2 significantly suppressed presynaptic induction by either NL1 or NL2 (Figures 1B-1E). In the same assay, HA-MDGA1 suppressed presynaptic induction by NL2, but not NL1, as expected (Pettem et al., 2013b)." - "Alternatively, MDGA2 might suppress synaptogenesis by inhibiting trans-synaptic interaction between NLs and presynaptic Nrxs. To test this idea, we performed a cell-based binding assay with a Myc-tagged soluble ectodomain of Nrx-1β fused to alkaline phosphatase (Myc-Nrx-AP). In comparison with HA-CD4 control, cells co-expressing HA-MDGA2 together with CFP-NL1 or CFP-NL2 showed significantly reduced binding of Myc-Nrx-AP (Figures 1F-1I). These data indicate that, similar to MDGA1, MDGA2 restricts presynaptic induction through postsynaptic interaction with NL and inhibition of NL interaction with Nrxs." Fig.2: "Overexpression of MDGA2 Suppresses Both Inhibitory and Excitatory Synapse Development" - "o assay this, we compared synapse density in cultured neurons transfected with either HA-MDGA2 or control V5-CD4 (Figures 2A-2D). Quantification of clusters of presynaptic vesicular GABA transporter (VGAT) apposed to gephyrin postsynaptic scaffolds revealed reduced density of inhibitory synapses. Excitatory synapse density was similarly suppressed as shown by reduced vesicular glutamate transporter (VGluT1)-positive PSD-95 clusters in neurons overexpressing HA-MDGA2. To determine if MDGA2 overexpression resulted in reduction of functional indicators of synapse density, we quantified miniature inhibitory and excitatory postsynaptic currents (mIPSCs and mEPSCs). Both mIPSC and mEPSC frequencies were significantly reduced in neurons overexpressing MDGA2 relative to control CD4, with no change in respective amplitudes (Figures 2E-2J). These data indicate that excess MDGA2 limits excitatory and inhibitory synapse development in cultured neurons." Fig.3: "Mdga2 Knockout Is Lethal and Haploinsufficiency Increases Excitatory Synapse Density" Note: NL1 and NL2 are known to mediate transsynaptic cell-cell adhesion with neurexins. Experimental description: - Species of the overexpressed MDGA2 is not stated in the paper. Authors were contacted (dd 9/3/2018 Ann Marie Craig [[e-mail address]]). Answer: "Dear Pim; The overexpression involved rat neuron cultures and cDNA for mouse MDGA2. All the best, Ann Marie"

Annotated activities:
1. activity of Mdga2 [cell-based assay, confocal microscopy, knockout, over expression analysis, patch-clamp recording: PMID 27608760]
   part of: regulation of synaptic membrane adhesion (occurs in GABA-ergic synapse (part of hippocampal formation)) [PMID 27608760]
2. activity of Mdga2 [cell-based assay, confocal microscopy, knockout, over expression analysis, patch-clamp recording: PMID 27608760]
   part of: regulation of synaptic membrane adhesion (occurs in glutamatergic synapse (part of hippocampal formation)) [PMID 27608760]

Gene products: Mdga2